Equation: L-serine + NADP(+) = aminoacetaldehyde + CO2 + NADPH
Participants:
- L-serine [L-serine zwitterion]: CHEBI:33384; formula C3H7NO3, charge 0; SMILES [NH3+][C@@H](CO)C(=O)[O-]
- NADP(+) [NADP(3−)]: CHEBI:58349; formula C21H25N7O17P3, charge -3; SMILES NC(=O)c1ccc[n+]([C@@H]2O[C@H](COP(=O)([O-])OP(=O)([O-])OC[C@H]3O[C@@H](n4cnc5c(N)ncnc54)[C@H](OP(=O)([O-])[O-])[C@@H]3O)[C@@H](O)[C@H]2O)c1
- aminoacetaldehyde [ammonioacetaldehyde]: CHEBI:58213; formula C2H6NO, charge 1; SMILES [NH3+]CC=O
- CO2 [carbon dioxide]: CHEBI:16526; formula CO2, charge 0; SMILES O=C=O
- NADPH [NADPH(4−)]: CHEBI:57783; formula C21H26N7O17P3, charge -4; SMILES NC(=O)C1=CN([C@@H]2O[C@H](COP(=O)([O-])OP(=O)([O-])OC[C@H]3O[C@@H](n4cnc5c(N)ncnc54)[C@H](OP(=O)([O-])[O-])[C@@H]3O)[C@@H](O)[C@H]2O)C=CC1
Reaction SMILES (left to right): [NH3+][C@@H](CO)C(=O)[O-].NC(=O)C1=CC=C[N+]([C@@H]2O[C@H](COP(=O)([O-])OP(=O)([O-])OC[C@H]3O[C@@H](N4C=NC5=C4N=CN=C5N)[C@H](OP(=O)([O-])[O-])[C@@H]3O)[C@@H](O)[C@H]2O)=C1>>[NH3+]CC=O.O=C=O.NC(=O)C1=CN([C@@H]2O[C@H](COP(=O)([O-])OP(=O)([O-])OC[C@H]3O[C@@H](N4C=NC5=C4N=CN=C5N)[C@H](OP(=O)([O-])[O-])[C@@H]3O)[C@@H](O)[C@H]2O)C=CC1
Status: approved, chemically balanced.

Enzymes curated in Swiss-Prot (8 proteins, 8 organisms):
- Agrobacterium tumefaciens: sdh (Q9KWN1; experimental; PMID:9028042)
- Agrobacterium fabrum (strain C58 / ATCC 33970) (Agrobacterium tumefaciens (strain C58)): sdh (Q8U8I2; by similarity)
- Escherichia coli (strain K12): ydfG (P39831; curator inference; PMID:12535615, PMID:21349860)
- Escherichia coli O157:H7: ydfG (Q8X505; by similarity)
- Escherichia coli O6:H1 (strain CFT073 / ATCC 700928 / UPEC): ydfG (Q8FHD2; by similarity)
- Salmonella typhi: ydfG (P69935; by similarity)
- Salmonella typhimurium (strain LT2 / SGSC1412 / ATCC 700720): ydfG (P69936; by similarity)
- Shigella flexneri: ydfG (Q83RE8; by similarity)

Literature: PMID:9028042, PMID:12092831

Enzyme classification: EC 1.1.1.276, serine 3-dehydrogenase (NADP(+))
Cross-references: EcoCyc RXN-16003; MetaCyc RXN-16003; KEGG R10984
Comment: Multi-step reaction: RHEA:21596 and RHEA:43624
Rhea entry RHEA:43620.
